Curated chemical-gene interactions, Comparative Toxicogenomics Database
Organism: Apis mellifera

The compound results in increased expression of mRNA:
- ACHE-2 (PMID 23386834)

Effects on cell and tissue processes:
- the compound results in decreased acetylcholine catabolic process, in Head (PMID 23386834)
- the compound results in decreased acetylcholine catabolic process, in Intestines (PMID 23386834)
- the compound results in increased grooming behavior (PMID 23386834)
- the compound results in decreased locomotion (PMID 23386834)
- the compound results in decreased righting reflex (PMID 23386834)

Compound: Aldicarb (MeSH D000448)
